Regulon: crtR regulon
Organism: Corynebacterium glutamicum ATCC 13032
Source: Abasy Atlas
Regulator gene: cg0725

Repressed targets (8):
- cg0718, C50 carotenoid epsilon cyclase: strong evidence
- cg0719, C50 carotenoid epsilon cyclase: strong evidence
- crtR (cg0725), MarR family transcriptional regulator: strong evidence
- cg0722, RND superfamily drug efflux protein: strong evidence
- cg0721, phytoene synthase: strong evidence
- cg0720, phytoene dehydrogenase: strong evidence
- cg0723, geranylgeranyl-pyrophosphate sythase: strong evidence
- cg0717, prenyltransferase: strong evidence
